A KEGG ortholog group

This ortholog is matrix metalloproteinase-20 (enamelysin).
KEGG ortholog K07999
Symbol: MMP20
EC: 3.4.24.-

Genes in model organisms
Homo sapiens (human): MMP20
Mus musculus (house mouse): Mmp20
Rattus norvegicus (rat): Mmp20
